Subunit: AGER
Organism: Homo sapiens

Complexes listed under this subunit:
- AGER x2 [PDB; PDB:7lmw, PDB:6xq6, PDB:6xq3, PDB:4oi7, PDB:4of5, PDB:7lml, PDB:6xq9, PDB:4ofv]